Type: synthetic organic

Targets:
- CoV 3C-like (main) protease (inhibitor, inhibition; pIC50 7.3; sars-cov; PMID 37800975)
- CoV 3C-like (main) protease (inhibitor, inhibition; pKi 8.6; sars-cov-2; PMID 37800975)
- CoV 3C-like (main) protease (inhibitor, inhibition; pIC50 7.6; sars-cov-2; PMID 37800975)
- CoV 3C-like (main) protease (inhibitor, inhibition; pIC50 6.4; mers-cov; PMID 37800975)

Ligand: pomotrelvir